TNFR1-TNF ALPHA
Signalling relations curated in SPIKE. Organism: Homo sapiens.

- Complex with members: TNFRSF1A, TNF
- Downstream: TNFR1-TNF ALPHA activates (+) BID by physical interaction [Malhi 2008, PMID 18471544]